One subsystem of Recon3D, a genome-scale metabolic model of Homo sapiens, version 3.01: 19 reactions and 37 genes.

- H+ + L-Histidine => CO2 + Histamine in the cytosol. Histidine Decarboxylase (EC 4.1.1.28), encoded by DDC or HDC. PMID 14466899.
- H2O + Oxygen + Histamine => Hydrogen Peroxide + Ammonium + Imidazole-4-Acetaldehyde in the cytosol. Histaminase (EC 1.4.3.6), encoded by AOC1 or AOC2 or AOC2. PMID 10344773, 15035803, 8920635, 9653080.
- H2O + NAD+ + Imidazole-4-Acetaldehyde => 2 H+ + NADH + Imidazol-4-Ylacetate in the cytosol. Imidazole Acetaldeyde Dehydrogenase (EC 1.2.1.3), encoded by ALDH1A1 or ALDH1A2 or ALDH3A2 or ALDH1A2 or ALDH9A1 or ALDH7A1 or ALDH1A2. PMID 2071588. SAB 2 H's on RHS are there to balance--not certain. enzymatic assay shows substrate used by aldehyde dehydrogenase in human liver
- S-Adenosyl-L-Methionine + Histamine => H+ + S-Adenosyl-L-Homocysteine + N(Tele)-Methylhistaminium in the cytosol. S-Adenosyl-L-Methionine:Histamine N-Tele-Methyltransferase (EC 2.1.1.8), encoded by HNMT. PMID 7943261.
- S-Adenosyl-L-Methionine + L-Histidine <=> H+ + S-Adenosyl-L-Homocysteine + 3-Methylhistidine in the cytosol. Formation of Methyl-Histidine (EC 2.1.1.-), no gene assigned. PMID 21962087. smiley solution for gap filling. One proton added to product side for mass and charge balancing.
- H2O + Oxygen + N(Tele)-Methylhistaminium => Hydrogen Peroxide + Ammonium + 1-Methylimidazole-4-Acetaldehyde in the cytosol. N-Methylhistamine:Oxygen Oxidoreductase (Deaminating) (EC 1.4.3.4), encoded by AOC1 or AOC2 or AOC3 or AOC2. PMID 12072962, 15035803, 8920635, 9653080.
- H2O + NAD+ + 1-Methylimidazole-4-Acetaldehyde => 2 H+ + NADH + 3-Methylimidazoleacetic Acid in the cytosol. 3-Methylimidazole Acetaldehyde:NAD+ Oxidoreductase (EC 1.2.1.5), encoded by ALDH3A1 or ALDH3B1 or MAOB or ALDH3B2 or ALDH1A3. PMID 10344773. SAB added 2 h to balance--not certain
- H2O + NAD+ + Imidazole-4-Acetaldehyde => 2 H+ + NADH + Imidazol-4-Ylacetate in the mitochondrion. Imidazole Acetaldeyde Dehydrogenase, Mitochondrial (EC 1.2.1.3), encoded by ALDH1B1 or ALDH4A1 or ALDH2 or ALDH4A1. PMID 2071588. SAB 2 H's on RHS are there to balance--not certain. enzymatic assay shows substrate used by aldehyde dehydrogenase in human liver
- Acetyl Coenzyme A + Carnosine <=> H+ + CoA + Acetylcarnosine in the cytosol. Peptide Alpha-N-Acetyltransferase (EC 2.3.1.88), no gene assigned. PMID 1127438, 11390029, 9916263.
- ATP + 4-Aminobutanoate + L-Histidine <=> H+ + AMP + Diphosphate + Homocarnosine in the cytosol. Formation of Homocarnosine (EC 6.3.2.11), no gene assigned. PMID 21962087. smiley solution for gap filling. One proton added to product side for mass and charge balancing.
- L-Histidine => Ammonium + Urocanate in the cytosol. Histidase (EC 4.3.1.3), encoded by HAL. PMID 8530107.
- Reduced Glutathione + Urocanate <=> S-[2-Carboxy-1-(1H-Imidazol-4-Yl)Ethyl]Glutathione in the cytosol. RE3631 (EC 3.1.2.2), no gene assigned. PMID 11669511.
- 2 H2O + S-[2-Carboxy-1-(1H-Imidazol-4-Yl)Ethyl]Glutathione <=> L-Glutamate + Glycine + S-[2-Carboxy-1-(1 H-Imidazol-4-Yl)Ethyl]-L-Cysteine in the cytosol. HMR_5336 (EC 3.5.1.-), encoded by SIRT2 or SIRT6 or ACER3 or SIRT1 or SIRT5 or OARD1 or ACY3 or MACROD1 or NAAA or SIRT3 or NTAQ1 or NTAN1 or MACROD2 or SIRT7.
- Acetyl Coenzyme A + S-[2-Carboxy-1-(1 H-Imidazol-4-Yl)Ethyl]-L-Cysteine => H+ + CoA + N-Acetyl-S-[2-Carboxy-1-(1 H-Imidazol-4-Yl)Ethyl]-L-Cysteine in the cytosol. RE3629 (EC 3.1.2.2), no gene assigned. PMID 11669511, 8898873.
- H2O + N-Acetyl-S-[2-Carboxy-1-(1 H-Imidazol-4-Yl)Ethyl]-L-Cysteine <=> Acetate + S-[2-Carboxy-1-(1 H-Imidazol-4-Yl)Ethyl]-L-Cysteine in the cytosol. RE3630C (EC 3.1.2.2), no gene assigned. PMID 11669511, 8898873.
- H2O + S-[2-Carboxy-1-(1 H-Imidazol-4-Yl)Ethyl]-L-Cysteine <=> Ammonium + S-[2-Carboxy-1-(1H-Imidazol-4-Yl)Ethyl]-3-Thiolactate in the cytosol. RE3633 (EC 1.3.3.6), no gene assigned. PMID 11669511.
- H2O + Urocanate => 4-Imidazolone-5-Propanoate in the cytosol. Urocanase (EC 4.2.1.49), encoded by UROC1.
- H2O + 4-Imidazolone-5-Propanoate => H+ + N-Formimidoyl-L-Glutamate in the cytosol. Imidazolonepropionase (EC 3.5.2, 3.5.2.7), encoded by AMDHD1.
- H+ + 5,6,7,8-Tetrahydrofolate + N-Formimidoyl-L-Glutamate => L-Glutamate + 5-Formiminotetrahydrofolate in the cytosol. Glutamate Formimidoyltransferase (EC 2.1.2.5), encoded by FTCD or FTCD. PMID 12815595.

Subsystem: Histidine metabolism